beta-Peltatin A methyl ether (cpd07616) in ModelSEED biochemistry

formula C23H24O8, charge 0, mass 428.0; SMILES COc1cc([C@@H]2c3cc4c(c(OC)c3C[C@H]3COC(=O)[C@@H]32)OCO4)cc(OC)c1OC; InChIKey BFKORKXLSJUYSS-RQUSPXKASA-N

Synonyms: beta-peltatin-A methyl ether; beta-peltatin-A methylether

KEGG C10730; MetaCyc CPD-8961

Formed in:
- S-Adenosyl-L-methionine + beta-peltatin <=> S-Adenosyl-homocysteine + H+ + beta-Peltatin A methyl ether (rxn25114, EC 2.1.1.-)
Consumed in:
- O2 + 2 H+ + beta-Peltatin A methyl ether => H2O + 6-methoxypodophyllotoxin (rxn25116, EC 1.-.-.-)
- O2 + beta-Peltatin A methyl ether + Donor-H2 <=> H2O + Acceptor + 6-methoxypodophyllotoxin (rxn41836)